3-Oxooctodecanoyl-ACP (cpd11570) in ModelSEED biochemistry

formula C29H53N2O9PRS, charge -1, mass 637.0

Formed in:
- hexadecanoyl-acp + Malonyl-acyl-carrierprotein- <=> CO2 + ACP + 3-Oxooctodecanoyl-ACP (rxn05460, EC 2.3.1.0)
Consumed in:
- NADPH + H+ + 3-Oxooctodecanoyl-ACP <=> NADP + 3-Hydroxyoctodecanoyl-ACP (rxn05461, EC 1.1.1.0)